# Other_transporters;SERINC
Organism: Homo sapiens
Source: Almen2009, classes

Members (3):
- SERINC1, SERINC3, SERINC4